Agents with potential synergistic activity with midostaurin in AML
Midostaurin: a novel therapeutic agent for patients with FLT3-mutated acute myeloid leukemia and systemic mastocytosis. Molly M. Gallogly, et al. Ther Adv Hematol. 2017 Sep;8(9):245-261. PMC5639976, F1

Agents with potential synergistic activity with midostaurin in AML. Agents with additive and/or synergistic potential when combined with midostaurin are illustrated alongside their respective target pathways. (a) STAT5a, Ras/MEK, and PI3K/Akt/mTOR are established FLT3-dependent signaling pathways, and may be inhibited further by the agents listed. (b) CDDO-Me targets multiple pathways, including NFκB which is not an established FLT3-dependent signaling pathway. (c) Activation of the JAK/STAT pathway by cytokines released from bone marrow stromal cells is hypothesized to overcome FLT3 inhibition within the bone marrow environment. Individual agents are discussed in detail in the section Agents exhibiting additive or synergistic effects with midostaurin in FLT3-mut AML.FLT3-mut (FLT3-ITD and FLT3-TKD) are constitutively active; FLT3-WT requires FL stimulation.FL, FLT3 ligand; BMS, bone marrow stromal.
